Target: THADA
Organism: Homo sapiens
Identifier: Q6YHU6
Protein name: tRNA (32-2'-O)-methyltransferase regulator THADA

Regulation collected from pathway and interaction resources:
FOXA1 (Hepatocyte nuclear factor 3-alpha) regulates transcription of THADA [PAZAR, ReMap, DoRothEA confidence B; PMID 21572391]
FOXP3 (Forkhead box protein P3) regulates transcription of THADA [HTRIdb; PMID 20554955]

Intercellular roles and location: intracellular